Pathway figure: Impact of fine particulate matter (PM2.5) exposure on thyroid diseases and potential molecular mechanisms
Paper: Impact of fine particulate matter (PM2.5) exposure on thyroid diseases and potential molecular mechanisms. Boya Shi, et al. iScience. 2026 Mar 20;29(3). PMC12969153, F2
Candidate Homo sapiens genes, from OCR of the figure and alias matching: TPO, TNF, GPX4
Candidate Mus musculus genes, from OCR of the figure and alias matching: Tpo, Tnf, Il1, Act1, Gpx4

Caption: PM2.5 affects the thyroid through oxidative stress and inflammatory responsesThe two mechanisms are tightly linked through a positive feedback cycle.(A) PM2.5 can cause elevated levels of ROS and MDA, as well as decreased levels of SOD, GPX4, and GSH. Ferroptosis can enhance this process. Oxidative stress induced by PM2.5 impairs the production of H2O2 by DUOX and activates the NF-κB signaling pathway.(B) PM2.5 can increase pro-inflammatory factors, such as TNF-α, IL-6, IL-1β, and IL-17. These pro-inflammatory factors can be stimulated by oxidative stress and may further exacerbate oxidative stress. PM2.5 can further activate NF-κB and promote ferroptosis through the IL-17A/IL-17RA/Act1/TRAF signaling pathway
